MNXR133404: peroxidase

Reaction: 4-[1-hydroxy-2-(methylamino)ethyl]benzene-1,2-diol (MNXM1207) + H2O2 (MNXM732620) = Acceptor (MNXM8975) + 2 H2O (WATER)
Not balanced or not checked.
EC numbers: 1.11.1.7 (peroxidase)

The same reaction in each source database:
- SABIO-RK 7643: H2O2 + DL-Adrenaline = 2 H2O + Oxidized donor
